EC 3.5.1.11: penicillin amidase (BRENDA) (part 4 of 7)
Reaction: penicillin + H2O = a carboxylate + 6-aminopenicillanate

Montes, T.; Grazu, V.; Lopez-Gallego, F.; Hermoso, J.A.; Garcia, J.L.; Manso, I.; Galan, B.; Gonzalez, R.; Fernandez-Lafuente, R.; Guisan, J.M. Genetic modification of the penicillin G acylase surface to improve its reversible immobilization on ionic exchangers (2007), Appl. Environ. Microbiol., 73, 312-319.
Organisms: Escherichia coli
Variants: the mutant enzyme contains 85 exposed Glu-plus-Asp residues, while the native enzyme exposed in the surface only 77 acidic residues. Such an increase in the number of negative charges reduces the isoelectric point of the mutant enzyme from 6.4 to 4.3. The native enzyme does not become significantly immobilized on any of the three supports (DEAE and two supports coated with polyethyleneimine of different sizes), while the mutant enzyme becomes fully immobilized on them. The use of restrictive conditions during the enzyme adsorption on anionic exchangers (pH 5 and high ionic strength) further increases the strength of adsorption and the enzyme stability in the presence of organic solvents, suggesting that these conditions allow the penetration of the enzyme inside the polymeric beds, thus becoming fully covered with the polymer. After the enzyme inactivation, it can be desorbed to reuse the support
pI: 4.3 (wild-type enzyme); 6.4 (mutant enzyme)
Stability: the mutant enzyme adsorbed on DEAE is more stable than the enzyme covalently immobilized on CNBr agarose. The most stable preparations are those where the enzyme is adsorbed on polyethyleneimine; the native enzyme does not become significantly immobilized on any of the three supports (DEAE and two supports coated with polyethyleneimine of different sizes), while the mutant enzyme becomes fully immobilized on them. The use of restrictive conditions during the enzyme adsorption on anionic exchangers (pH 5 and high ionic strength) further increases the strength of adsorption and the enzyme stability in the presence of organic solvents
Names used: penicillin G acylase

Torres-Bacete, J.; Hormigo, D.; Stuart, M.; Arroyo, M.; Torres, P.; Castillon, M.P.; Acebal, C.; Garcia, J.L.; de la Mata, I. Newly discovered penicillin acylase activity of aculeacin A acylase from Actinoplanes utahensis (2007), Appl. Environ. Microbiol., 73, 5378-5381.
Organisms: Actinoplanes utahensis
Substrates and products: penicillin dihydroF + H2O -> 6-aminopenicillanic acid + hexanoic acid; penicillin F + H2O -> 6-aminopenicillanic acid + (3E)-hex-3-enoic acid; penicillin G + H2O -> 6-aminopenicillanic acid + phenylacetic acid; penicillin K + H2O -> 6-aminopenicillanic acid + octanoic acid; penicillin V + H2O -> 6-aminopenicillanic acid + phenoxyacetic acid
KM: 1 mM for penicillin K (pH 8.0, 45°C); 5.6 mM for penicillin dihydroF (pH 8.0, 45°C); 15.1 mM for penicillin F (pH 8.0, 45°C); 15.4 mM for Penicillin V (pH 8.0, 45°C); 155.8 mM for penicillin G (pH 8.0, 45°C)
kcat: 1.9 s-1 for penicillin F (pH 8.0, 45°C); 2.2 s-1 for penicillin G (pH 8.0, 45°C); 4.2 s-1 for penicillin dihydroF (pH 8.0, 45°C); 33.3 s-1 for penicillin K (pH 8.0, 45°C); 70.3 s-1 for Penicillin V (pH 8.0, 45°C)
Specific activity: 42.8 µmol/min/mg
pH optimum: 8-8.5 (substrate: penicillin V)
Temperature optimum: 75 °C
Thermal stability: 50 °C (20 min, stable up to); 82 °C (aculeacin A acylase is highly thermostable, with a midpoint transition temperature of 81.5°C)
Cloning: expression in Streptomyces lividans
Purification: recombinant enzyme
Application: synthesis (AuAAC should be considered an industrial biocatalyst with high potential in the production of semisynthetic penicillins)
Names used: AuAAC

Wang, T.; Zhu, H.; Ma, X.; Fei, Z.; Ma, Y.; Wei, D. Enhancing enzymatic activity of penicillin G acylase by coexpressing pcm gene (2006), Appl. Microbiol. Biotechnol., 72, 953-958.
Organisms: Alcaligenes faecalis
Cloning: a penicillin G acylase gene from Alcaligenes faecalis and a pcm gene encoding protein isoaspartate methyltransferase (PIMT) are constructed into pET43.1a(+) and pET28a(+), respectively. The recombinant plasmids pETAFPGA and pETPCM are transformed into the same host cell Escherichia coli BL21 (DE3). The two plasmids can exist in the host cell and the two genes can be efficiently expressed after induction. The product of pcm gene can function as a helper molecule for penicillin G acylase. PIMT increases the enzymatic activities in supernatant of ferment broth (1.6folds) and cell lysate (1.8folds), while it does not significantly affect the expression level of penicillin G acylase
Names used: penicillin G acylase

Grinberg, V.Y.; Burova, T.V.; Grinberg, N.V.; Shcherbakova, T.A.; Guranda, D.T.; Chilov, G.G.; Svedas, V.K. Thermodynamic and kinetic stability of penicillin acylase from Escherichia coli (2008), Biochim. Biophys. Acta, 1784, 736-746.
Organisms: Escherichia coli
pH stability: 3-9.5 (the enzyme maintains the folded structure in the pH range from pH 3.0 to 9.5)
Thermal stability: 40 °C (denaturation temperature at pH 3.0 or 9.5); 65 °C (denaturation temperature at pH 6.0)

Fuentes, M.; Batalla, P.; Grazu, V.; Pessela, B.C.; Mateo, C.; Montes, T.; Hermoso, J.A.; Guisan, J.M.; Fernandez-Lafuente, R. Mixed ion exchange supports as useful ion exchangers for protein purification: purification of penicillin G acylase from Escherichia coli (2007), Biomacromolecules, 8, 703-707.
Organisms: Escherichia coli
Substrates and products: penicillin G + H2O -> 6-aminopenicillanate + phenylacetic acid
Purification: mixed ion exchange supports are useful ion exchangers for purification of penicillin G acylase
Names used: penicillin G acylase

Zhang, W.G.; Wei, D.Z.; Yang, X.P.; Song, Q.X. Penicillin acylase catalysis in the presence of ionic liquids (2006), Bioprocess Biosyst. Eng., 29, 379-383.
Organisms: Escherichia coli
Substrates and products: penicillin G + H2O -> 6-aminopenicillanate + phenylacetic acid
Activators (+): [bmim]dca (the enzyme activity in 25% [bmim]dca is 1.6fold than activity in water. The enzyme activity is decreased in higher concentration of [bmim]dca)
Inhibitors (-): [bmim]dca (the enzyme activity in 25% [bmim]dca is 1.6fold than activity in water. The enzyme activity is decreased in higher concentration of [bmim]dca)
Stability: the enzyme is more stable in [bmim]PF6 than in conventional aqueous solution
Names used: penicillin G acylase

Koreishi, M.; Tani, K.; Ise, Y.; Imanaka, H.; Imamura, K.; Nakanishi, K. Enzymatic synthesis of beta-lactam antibiotics and N-fatty-acylated amino compounds by the acyl-transfer reaction catalyzed by penicillin V acylase from Streptomyces mobaraensis (2007), Biosci. Biotechnol. Biochem., 71, 1582-1586.
Organisms: Streptomyces mobaraensis
Substrates and products: 6-aminopenicillanic acid + methyl n-hexanoate -> dihydropenicillin F + methanol; 6-aminopenicillanic acid + methyl n-octanoate -> penicillin K + methanol; 6-aminopenicillanic acid + phenoxyacetic acid -> penicillin V + H2O; 7-aminodeacetoxycephalosporanic acid + phenoxyacetic acid -> deacetoxycephalosporin V + H2O; vanillylamine + methyl laurate -> 6-lauroyl-vanillylamide + methanol; vanillylamine + methyl myristate -> 6-myristoyl-vinillylamide + methanol; vanillylamine + methyl n-octanoate -> 6-octanoyl-vanillylamide + methanol
Names used: penicillin V acylase

Pinotti, L.M.; Ribeiro de Souza, V.; de Campos Giordano, R.; de Lima Camargo Giordano, R. The penicillin G acylase production by B. megaterium is amino acid consumption dependent (2007), Biotechnol. Bioeng., 97, 346-353.
Organisms: Priestia megaterium
Substrates and products: penicillin-G + H2O -> 6-aminopenicillanic acid + phenylacetic acid
Source tissue: culture condition (51 g/l of casein hydrolyzed with Alcalase and 2.7 g/l of phenylacetic acid (PhAc), the following carbon substrates are tested, individually and combined: glucose, glycerol, and lactose (present in cheese whey). Glycerol and glucose are effective nutrients for the microorganism growth but delay the penicillin G acylase production. Cheese whey always increases enzyme production and cell mass. However lactose (present in cheese whey) is not a significant carbon source for Bacillus megaterium. Phenylacetic acid, amino acids, and small peptides present in the hydrolyzed casein are the actual carbon sources for enzyme production. Replacement of hydrolyzed casein by free amino acids, 10.0 g/l, leads to a significant increase in enzyme production (approximately 150%), with a preferential consumption of alanine, aspartic acid, glycine, serine, arginine, threonine, lysine, and glutamic acid. A decrease of the enzyme production is observed when 20.0 g/l of amino acids are used. Using the single omission technique, it is shown that none of the 18 tested amino acids is essential for enzyme production. The use of a medium containing eight of the preferentially consumed amino acids leads to similar enzyme production level obtained when using 18 amino acids. Phenylacetic acid, up to 2.7 g/l, does not inhibit enzyme production, even if added at the beginning of the cultivation)
Names used: penicillin G acylase

Polizzi, K.M.; Chaparro-Riggers, J.F.; Vazquez-Figueroa, E.; Bommarius, A.S. Structure-guided consensus approach to create a more thermostable penicillin G acylase (2006), Biotechnol. J., 1, 531-536.
Organisms: Escherichia coli
Protein: pac (P06875)
Variants: A149Q (activity is too low to measure thermal stability); A305D (mutation in beta-subunit. Half-life at 50°C is 1.6fold higher than wild-type value. Activity is about 60% of wild-type value); A545K (mutation in beta-subunit. Half-life at 50°C is about 80% of wild-type value. Activity is about 80% of wild-type value); A80R (mutation in alpha-subunit. Half-life at 50°C is 2.6fold higher than wild-type value. Activity is 1.6fold higher than wild-type value); A84P (mutation in beta-subunit. Half-life at 50°C is 1.3fold higher than wild-type value. Activity is identical to wild-type value); E130T (mutation in alpha-subunit. Half-life at 50°C is about 60% of wild-type value. Activity is about 1.2fold higher than wild-type value); H26G (activity is too low to measure thermal stability); L100E (mutation in beta-subunit. Half-life at 50°C is 1.2fold higher than wild-type value. Activity is about 50% of wild-type value); M90R (mutation in alpha-subunit. Half-life at 50°C is nearly identical to wild-type value. Activity is about 70% of wild-type value); N348D (mutation in beta-subunit. Half-life at 50°C is 1.5fold higher than wild-type value. Activity is nearly identical to wild-type value); Q118E (activity is too low to measure thermal stability); S374T (mutation in beta-subunit. Half-life at 50°C is about 90% of wild.type value. Activity about 50% of wild-type value); S9E (activity is too low to measure thermal stability); T121D (mutation in alpha-subunit. Half-life at 50°C is about 70% of wild-type value. Activity is about 40% of wild-type value); T150N (mutation in alpha-subunit. Half-life at 50°C is 1.5fold higher than wild-type value. Activity is about 50% of wild-type value); T311P/Q312A (mutation in beta-subunit. Half-life at 50°C is 2fold higher than wild-type value. Activity is about 90% of wild-type value); V184K (mutation in beta-subunit. Half-life at 50°C is about 60% of wild-type value. Activity is about 60% of wild-type value); V359L (mutation in beta-subunit. Half-life at 50°C is 1.4fold higher than wild-type value. Activity is about 60% of wild-type value); V400L (mutation in beta-subunit. Half-life at 50°C is 1.8fold higher than wild-type value. Activity is about 75% of wild-type value); V97K (activity is too low to measure thermal stability); W25Y (mutation in alpha-subunit. Half-life at 50°C is 2.7fold higher than wild-type value. Activity is 1.4fold higher than wild-type value)

Li, D.; Cheng, S.; Wei, D.; Ren, Y.; Zhang, D. Production of enantiomerically pure (S)-beta-phenylalanine and (R)-beta-phenylalanine by penicillin G acylase from Escherichia coli in aqueous medium (2007), Biotechnol. Lett., 29, 1825-1830.
Organisms: Escherichia coli
Substrates and products: (R)-beta-phenylalanine + phenylacetamide -> N-phenylacetyl-(R)-beta-phenylalanine + ? (the acylation reaction is highly preferential for the acylation of (R)-beta-phenylalanine); penicillin G + H2O -> 6-aminopenicillanate + phenylacetic acid
pH optimum: 10 (acylation of beta-phenylalanine)
pH range: 8-11 (pH 8: about 50% of maximal activity, pH 11: about 60% of maximal activity)
Application: synthesis (penicillin G acylase-catalyzed acylation of beta-phenylalanine with phenylacetamide as an acyl donor is efficient with a high preferential enantioselectivity for (R)-beta-phenylalanine. Both (S)-beta-phenylalanine, at 98% ee, and (R)-beta-phenylalanine, at 99% ee, can be produced using simple separation procedures)
Names used: penicillin G acylase

Cecchini, D.A.; Serra, I.; Ubiali, D.; Terreni, M.; Albertini, A.M. New active site oriented glyoxyl-agarose derivatives of Escherichia coli penicillin G acylase (2007), BMC Biotechnol., 7, 54.
Organisms: Escherichia coli
Application: synthesis (immobilized penicillin G acylase derivatives are biocatalysts that are industrially used for the hydrolysis of Penicillin G by fermentation and for the kinetically controlled synthesis of semi-synthetic beta-lactam antibiotics. The desired orientation of immobilized enzyme with the active site freely accessible can be obtained by increasing the density of Lys residues on a predetermined region of the enzyme. The designed biocatalysts display improved synthetic performances and are able to maintain a similar activity to the free enzymes. The activity of the immobilized enzyme proportionally improves with the number of introduced Lys)
Names used: penicillin G acylase

Jager, S.A.; Jekel, P.A.; Janssen, D.B. Hybrid penicillin acylases with improved properties for synthesis of beta -lactam antibiotics (2007), Enzyme Microb. Technol., 40, 1335-1344.
Organisms: Escherichia coli
Protein: pac (P06875)
Variants: construction hybrids of the penicillin acylase-encoding genes from Eacherichia coli and Kluyvera cryocrescens, with additional point mutations. The hybrid enzymes display a 40-90% increase in the relative rate of acyl transfer to the beta-lactam nucleus during ampicillin synthesis. This increase is not accompanied by a reduction of synthetic activity. Similar improvements in acyl transfer are obtained for the synthesis of amoxicillin, cephalexin and cefadroxil making the new hybrid enzymes interesting candidates for the biocatalytic synthesis of several beta-lactam antibiotics

Kumar, R.S.; Prabhune, A.A.; Pundle, A.V.; Karthikeyan, M.; Suresh, C.G. A tryptophan residue is identified in the substrate binding of penicillin G acylase from Kluyvera citrophila (2007), Enzyme Microb. Technol., 40, 1389-1397.
Organisms: Kluyvera cryocrescens
Substrates and products: benzylpenicillin + H2O -> phenylacetic acid + 6-aminopenicillanate; penicillin G + H2O -> 6-aminopenicillanate + phenylacetic acid (a tryptophan residue is important for binding substrate penicillin G)
Inhibitors (-): 2-hydroxy 5-nitrobenzylbromide; N-bromosuccinamide (0.1 mM, 70% loss of activity)
KM: 0.016 mM for penicillin G (unmodified enzyme); 0.051 mM for penicillin G (enzyme modified with 2-hydroxy 5-nitrobenzylbromide); 0.054 mM for penicillin G (enzyme modified with N-bromosuccinamide)
kcat: 63 s-1 for penicillin G (unmodified enzyme, enzyme modified with N-bromosuccinamide or enzyme modified with 2-hydroxy 5-nitrobenzylbromide)
Names used: KcPGA; penicillin G acylase

Cabrera, Z.; Lopez-Gallego, F.; Fernandez-Lorente, G.; Palomo, J.M.; Montes, T.; Grazu, V.; Guisan, J.M.; Fernandez-Lafuente, R. Asymmetric hydrolysis of dimethyl phenylmalonate by immobilized penicillin G acylase from E. coli (2007), Enzyme Microb. Technol., 40, 997-1000.
Organisms: Escherichia coli
Substrates and products: (+)-methyl mandelate + H2O -> ?; diethyl phenylmalonate + H2O -> (+)-ethyl phenylmalonate + ethanol (the enantiomeric excess is higher than 98%, producing mainly the (+)-ethyl phenylmalonate ester); dimethyl phenylmalonate + H2O -> (+)-methyl phenylmalonate + methanol (dimethyl phenylmalonate is fully hydrolyzed to methylphenylmalonate in only 2 h, but even after 10 h phenylmalonic acid is not detected. The enantiomeric excess is higher than 98%, producing mainly the (+)-methyl phenylmalonate ester); penicillin G + H2O -> 6-aminopenicillanic acid + phenylacetic acid
Names used: penicillin G acylase

Cheng, S.; Song, Q.; Wei, D.; Gao, B. High-level production penicillin G acylase from Alcaligenes faecalis in recombinant Escherichia coli with optimization of carbon sources (2007), Enzyme Microb. Technol., 41, 326-330.
Organisms: Alcaligenes faecalis
Source tissue: overproduction of penicillin G acylase from Alcaligenes faecalis in recombinant Escherichia coli strains is optimal with 45 g/l of dextrin, and about 43385 and 79880 U/l for the highest enzyme activities are obtained in batch cultivations of shaken flasks and a 3.7 l bioreactor, respectively. The maximum yield of the active enzyme obtained is about 40% of total soluble proteins
Names used: penicillin G acylase

Chandel, A.K.; Rao, L.V.; Narasu, M.L.; Singh, O.V. The realm of penicillin G acylase in beta-lactam antibiotics (2008), Enzyme Microb. Technol., 42, 199-207.
Organisms: Escherichia coli, Kluyvera cryocrescens, Priestia megaterium
Substrates and products: penicillin G + H2O -> 6-aminopenicillanic acid + phenylacetic acid [Kluyvera cryocrescens]; phenylacetyl-L-leucine + H2O -> ? [Kluyvera cryocrescens]
Variants: C290C (20% decrease in production of penicillin G acylase activity) [Escherichia coli]; F146L (mutation in alpha-subunit,3fold increase in transferase/hydrolase ratio using 6-aminopenicillanic acid as nucleophile) [Escherichia coli]; F146W (mutation in alpha-subunit, 40fold decrease in transferase/hydrolase ratio using 6-aminopenicillanic acid as nucleophile) [Escherichia coli]; F146Y (mutation in alpha-subunit, 40fold decrease in transferase/hydrolase ratio using 6-aminopenicillanic acid as nucleophile) [Escherichia coli]; F24A (mutation in beta-subunit, 3fold increase in transferase/hydrolase ratio using 6-aminopenicillanic acid as nucleophile) [Escherichia coli]; F24A (mutation in the beta-subunit produces a protein with a higher synthesis/hydrolysis ratio, increased acylase activity, and more resistance to inhibition by phenyl acetic acid) [Escherichia coli]; F71C (mutation in B-subunit shows a 100fold increase in kcat/Km towards glutaryl-L-leucine) [Escherichia coli]; F71L (mutation in B-subunit shows a 100fold increase in kcat/Km towards glutaryl-L-leucine) [Escherichia coli]; K299H (mutant shows very low processing and 90% loss of activity) [Escherichia coli]; K299Q (mutant enzyme shows no processing) [Escherichia coli]; K299S (mutant enzyme shows no processing) [Escherichia coli]; K427A (mutation in beta-chain. Half-life is improved by 60% compared to wild-type enzyme) [Priestia megaterium]; K427A (mutation in beta-chain. Mutant shows a great stability to organic solvents) [Priestia megaterium]; K430A (mutation in beta-chain. Half-life is improved by 166% compared to wild-type enzyme) [Priestia megaterium]; K430A (mutation in beta-chain. Mutant shows a good stability to solvent and thermostability) [Priestia megaterium]; K430A/K427A (mutation in beta-chain. Mutant shows a good stability to solvent and thermostability) [Priestia megaterium]; transversion mutation of thymine to guanine at position 1163 results in 90% and 50% of activity loss in penicillin G acylase activity on penicillin G and phenylacetyl-L-leucine respectively [Kluyvera cryocrescens]; T289C (production of penicillin G acylase activity is 92% improved) [Escherichia coli]; T289G (production of penicillin G acylase activity is 20% improved) [Escherichia coli]; T289S (production of penicillin G acylase activity is 85% improved) [Escherichia coli]
Names used: penicillin G acylase [Escherichia coli, Priestia megaterium, Kluyvera cryocrescens]

Zhang, D.; Koreishi, M.; Imanaka, H.; Imamura, K.; Nakanishi, K. Cloning and characterization of penicillin V acylase from Streptomyces mobaraensis (2007), J. Biotechnol., 128, 788-800.
Organisms: Streptomyces mobaraensis
Protein: Q0R3W5
Substrates and products: 2-nitro-5-phenoxyacetamide benzoic acid + H2O -> ?; capsaicin + H2O -> ?; penicillin G + H2O -> 6-aminopenicillanic acid + phenylacetic acid; penicillin V + H2O -> 6-aminopenicillanic acid + phenoxyacetic acid
Inhibitors (-): 6-aminopenicillanic acid; phenoxyacetic acid
Ki: 5 mM for 6-aminopenicillanic acid; 11 mM for phenoxyacetic acid
KM: 0.083 mM for capsaicin; 1.6 mM for 2-nitro-5-phenoxyacetamide benzoic acid; 5.2 mM for Penicillin V; 12 mM for penicillin G
kcat: 9.5 s-1 for capsaicin; 12 s-1 for penicillin G; 106.4 s-1 for 2-nitro-5-phenoxyacetamide benzoic acid; 270.8 s-1 for Penicillin V
Source tissue: culture medium
Subunits: dimer
pH optimum: 7 (substrate: beta-lactam antibiotics); 7.5 (substrate: 2-nitro-5-phenoxyacetamide benzoic acid or capsaicin)
Temperature optimum: 37 °C
Cloning: expressed in Streptomyces lividans
Names used: penicillin V acylase; Sm-PVA

Jager, S.A.; Shapovalova, I.V.; Jekel, P.A.; Alkema, W.B.; Svedas, V.K.; Janssen, D.B. Saturation mutagenesis reveals the importance of residues alphaR145 and alphaF146 of penicillin acylase in the synthesis of beta-lactam antibiotics (2008), J. Biotechnol., 133, 18-26.
Organisms: Escherichia coli
Substrates and products: D-phenylglycine amide + 6-aminopenicillanic acid <=> ampicillin + NH3; D-phenylglycine amide + H2O -> D-phenylglycine + NH3
KM: 1.9 mM for ampicillin (mutant alphaR145L); 2-3 mM for D-phenylglycine amide (mutant alphaR145G); 3.6 mM for ampicillin (wild-type enzyme); 4.6 mM for ampicillin (mutant alphaR145S); 5.2 mM for ampicillin (mutant alphaR145G); 9.1 mM for D-phenylglycine amide (mutant alphaR145L); 13 mM for D-phenylglycine amide (mutant alphaR145S); 27 mM for D-phenylglycine amide (wild-type enzyme)
kcat: 2.7 s-1 for D-phenylglycine amide (mutant alphaR145S); 3-6 s-1 for D-phenylglycine amide (wild-type enzyme); 3.4 s-1 for D-phenylglycine amide (mutant alphaR145G); 6.8 s-1 for D-phenylglycine amide (mutant alphaR145L); 14 s-1 for ampicillin (mutant alphaR145S); 20 s-1 for ampicillin (mutant alphaR145L); 23 s-1 for ampicillin (mutant alphaR145G); 37 s-1 for ampicillin (wild-type enzyme)
Localisation: periplasm
Variants: F146A (mutation in alpha-subunit. 99% of ampicillin synthesis activity compared to wild-type); F146C (mutation in alpha-subunit. 241% of ampicillin synthesis activity compared to wild-type); F146D (mutation in alpha-subunit. No ampicillin synthesis activity); F146E (mutation in alpha-subunit. 13% of ampicillin synthesis activity compared to wild-type); F146G (mutation in alpha-subunit. 61% of ampicillin synthesis activity compared to wild-type); F146H (mutation in alpha-subunit. 174% of ampicillin synthesis activity compared to wild-type); F146I (mutation in alpha-subunit. 135% of ampicillin synthesis activity compared to wild-type); F146K (mutation in alpha-subunit. 120% of ampicillin synthesis activity compared to wild-type); F146L (mutation in alpha-subunit. 169% of ampicillin synthesis activity compared to wild-type); F146M (mutation in alpha-subunit. 85% of ampicillin synthesis activity compared to wild-type); F146N (mutation in alpha-subunit. 151% of ampicillin synthesis activity compared to wild-type); F146P (mutation in alpha-subunit. 112% of ampicillin synthesis activity compared to wild-type); F146Q (mutation in alpha-subunit. 114% of ampicillin synthesis activity compared to wild-type); F146R (mutation in alpha-subunit. 3% of ampicillin synthesis activity compared to wild-type); F146S (mutation in alpha-subunit. 238% of ampicillin synthesis activity compared to wild-type); F146T (mutation in alpha-subunit. 376% of ampicillin synthesis activity compared to wild-type); F146V (mutation in alpha-subunit. 153% of ampicillin synthesis activity compared to wild-type); F146W (mutation in alpha-subunit. 10% of ampicillin synthesis activity compared to wild-type); F146Y (mutation in alpha-subunit. No ampicillin synthesis activity); R145A (mutation in alpha-subunit. 154% of ampicillin synthesis activity compared to wild-type); R145C (mutation in alpha-subunit. 169% of ampicillin synthesis activity compared to wild-type); R145D (mutation in alpha-subunit. 15% of ampicillin synthesis activity compared to wild-type); R145E (mutation in alpha-subunit. 6% of ampicillin synthesis activity compared to wild-type); R145F (mutation in alpha-subunit. 131% of ampicillin synthesis activity compared to wild-type); R145G (mutation in alpha-subunit. 256% of ampicillin synthesis activity compared to wild-type. Due to increased tendency of the acyl-enzyme intermediate to react with beta-lactam nucleophile instead of water, the mutant demonstrates an enhanced synthetic yield over wild-type penicillin acylase at high substrate concentrations. This is accompanied by an increased conversion of 6-aminopenicillanic acid to ampicillin as well as a decreased undesirable hydrolysis of the acyl donor); R145H (mutation in alpha-subunit. 78% of ampicillin synthesis activity compared to wild-type); R145I (mutation in alpha-subunit. 120% of ampicillin synthesis activity compared to wild-type); R145K (mutation in alpha-subunit. 145% of ampicillin synthesis activity compared to wild-type); R145L (mutation in alpha-subunit. 237% of ampicillin synthesis activity compared to wild-type. Due to increased tendency of the acyl-enzyme intermediate to react with beta-lactam nucleophile instead of water, the mutant demonstrates an enhanced synthetic yield over wild-type penicillin acylase at high substrate concentrations. This is accompanied by an increased conversion of 6-aminopenicillanic acid to ampicillin as well as a decreased undesirable hydrolysis of the acyl donor); R145M (mutation in alpha-subunit. 129% of ampicillin synthesis activity compared to wild-type); R145N (mutation in alpha-subunit. 173% of ampicillin synthesis activity compared to wild-type); R145P (mutation in alpha-subunit. 137% of ampicillin synthesis activity compared to wild-type); R145Q (mutation in alpha-subunit. 158% of ampicillin synthesis activity compared to wild-type); R145S (mutation in alpha-subunit. 192% of ampicillin synthesis activity compared to wild-type. Due to increased tendency of the acyl-enzyme intermediate to react with beta-lactam nucleophile instead of water, the mutant demonstrates an enhanced synthetic yield over wild-type penicillin acylase at high substrate concentrations. This is accompanied by an increased conversion of 6-aminopenicillanic acid to ampicillin as well as a decreased undesirable hydrolysis of the acyl donor)
Variants: R145T (mutation in alpha-subunit. 127% of ampicillin synthesis activity compared to wild-type); R145V (mutation in alpha-subunit. 127% of ampicillin synthesis activity compared to wild-type); R145W (mutation in alpha-subunit. 103% of ampicillin synthesis activity compared to wild-type); R145Y (mutation in alpha-subunit. 37% of ampicillin synthesis activity compared to wild-type)
Names used: penicillin acylase

Rajendhran, J.; Gunasekaran, P. Application of cross-linked enzyme aggregates of Bacillus badius penicillin G acylase for the production of 6-aminopenicillanic acid (2007), Lett. Appl. Microbiol., 44, 43-49.
Organisms: Bacillus badius
Protein: pac (Q45TR7)
Substrates and products: penicillin G + H2O -> 6-aminopenicillanic acid + phenylacetic acid
Cloning: expression in Escherichia coli
Purification: recombinant enzyme
Application: synthesis (optimization of conversion of penicillin G into 6-aminopenicillanic acid by cross-linked enzyme aggregates of Bacillus badius penicillin G acylase. The faster conversion of penicillin G to 6-aminopenicillanic acid by cross-linked enzyme aggregates of Bacillus badius penicillin G acylase and efficient reusability holds a strong potential for the industrial application)
Names used: penicillin G acylase

Carboni, C.; Kierkels, H.G.; Gardossi, L.; Tamiola, K.; Janssen, D.B.; Quaedflieg, P.J. Preparation of D-amino acids by enzymatic kinetic resolution using a mutant of penicillin-G acylase from E. coli (2006), Tetrahedron Asymmetry, 17, 245-251.
Organisms: Escherichia coli
Variants: F24A (suppressed hydrolysis rate of N-phenylacetyl-L-Gln and N-phenylacetyl-L-Glu, respectively, compared to wild-type enzyme)
Application: synthesis (D-Gln and D-Glu can be obtained in one step in high enantiomeric excess (97% and 90%, respectively) in an enzymatic kinetic resolution of their racemates. This is achieved by enantioselective conversion of the L-enantiomers to the N-phenylacetyl derivatives with phenylacetic acid methylester as an acyl donor in aqueous solution by using an F24A mutant of PGA from Escherichia coli. The high enantiomeric excess values are mainly due to the significantly suppressed hydrolysis rate of N-phenylacetyl-L-Gln and N-phenylacetyl-L-Glu, respectively, compared to wild-type PGA)
Names used: penicillin-G acylase

Kumar, A.; Singh, S.; Poddar, P.; Prabhune, A.; Pundle, A. Effect of cultural conditions and media constituents on production of penicillin V acylase and CTAB treatment to enhance whole-cell enzyme activity of Rhodotorula aurantiaca (NCIM 3425) (2009), Appl. Biochem. Biotechnol., 157, 463-472.
Organisms: Buckleyzyma aurantiaca
Protein: NCIM 3425
Names used: penicillin V acylase

Illanes, A.; Wilson, L.; Aguirre, C. Synthesis of cephalexin in aqueous medium with carrier-bound and carrier-free penicillin acylase biocatalysts (2009), Appl. Biochem. Biotechnol., 157, 98-110.
Organisms: Escherichia coli
Substrates and products: 7-amino-3-deacetoxycephalosporanic acid + phenylglycine methyl ester -> cephalexin + ?; penicillin G + H2O -> phenylacetic acid + 6-aminopenicillanic acid
Names used: penicillin acylase; Penicillin amidohydrolase

Lambert, J.M.; Bongers, R.S.; de Vos, W.M.; Kleerebezem, M. Functional analysis of four bile salt hydrolase and penicillin acylase family members in Lactobacillus plantarum WCFS1 (2008), Appl. Environ. Microbiol., 74, 4719-4726.
Organisms: Lactiplantibacillus plantarum
Names used: penicillin acylase (Bsh3 and, to a lesser extent, Bsh2 and Bsh4 have a acylase activity of penicillin V, also activities toward penicillin G, ketocaproyl-homoserine lactone, and oxooctanoyl-homoserine lactone)

Chilov, G.G.; Stroganov, O.V.; Svedas, V.K. Molecular modeling studies of substrate binding by penicillin acylase (2008), Biochemistry (Moscow), 73, 56-64.
Organisms: Escherichia coli
Protein: pac (P06875)
Substrates and products: penicillin G + H2O -> 6-aminopenicillanic acid + phenylacetic acid
Names used: penicillin acylase

Bergeron, L.M.; Tokatlian, T.; Gomez, L.; Clark, D.S. Redirecting the inactivation pathway of penicillin amidase and increasing amoxicillin production via a thermophilic molecular chaperone (2009), Biotechnol. Bioeng., 102, 417-424.
Organisms: Escherichia coli
Substrates and products: 6-aminopenicillanic acid + p-hydroxyphenylglycine methyl ester -> amoxicillin + methanol; 6-nitro-3-(phenylacetamido)benzoic acid + H2O -> ?
Names used: penicillin amidase

Romero, O.; Vergara, J.; Fernandez-Lafuente, R.; Guisan, J.M.; Illanes, A.; Wilson, L. Simple strategy of reactivation of a partially inactivated penicillin g acylase biocatalyst in organic solvent and its impact on the synthesis of beta-lactam antibiotics (2009), Biotechnol. Bioeng., 103, 472-479.
Organisms: Escherichia coli
Substrates and products: 7-amino-deacetoxycephalosporanic acid + phenylacetic acid -> deacetoxycephalosporin G + H2O; penicillin G + H2O -> 6-aminopenicillanic acid + phenylacetic acid
Names used: penicillin G acylase

Bernardino, S.M.; Fernandes, P.; Fonseca, L.P. A new biocatalyst: Penicillin G acylase immobilized in sol-gel micro-particles with magnetic properties (2009), Biotechnol. J., 4, 695-702.
Organisms: Escherichia coli
Substrates and products: 6-nitro-3-(phenylacetamido)benzoic acid + H2O -> 3-amino-6-nitrobenzoic acid + ?; 7-aminodeacetoxycephalosporanic acid + (R)-2-phenylglycine methylester -> cephalexin + ?; penicillin G + H2O -> 6-aminopenicillanic acid + phenylacetic acid
pH optimum: 7.5
Temperature optimum: 45 °C
Names used: penicillin G acylase